Category: mas related 7tm a
Organism: Homo sapiens
Source: HPMR, functional category of intercellular communication
Parent category: receptor

Members (8):
1. MAS1L, MRGPRD, MRGPRE, MRGPRF, MRGPRX1, MRGPRX2, MRGPRX3, MRGPRX4